Organism: Cereibacter sphaeroides (strain ATCC 17023 / DSM 158 / JCM 6121 / CCUG 31486 / LMG 2827 / NBRC 12203 / NCIMB 8253 / ATH 2.4.1.) (Rhodobacter sphaeroides)

Sub-pathway: succinate from succinyl-CoA (ligase route)
Step 1 of 1: Succinate--CoA ligase [ADP-forming] subunit beta, gene sucC (RHOS4_25820), UniProt Q3IZ84, EC 6.2.1.5
  succinyl-CoA + ADP + phosphate => succinate + ATP + CoA [RHEA:17661]
  succinyl-CoA + GDP + phosphate => GTP + succinate + CoA [RHEA:22120]
  Cofactors: Mg(2+)
  Evidence for the pathway: by sequence model

Pathway: tricarboxylic acid cycle (carbohydrate metabolism) in Cereibacter sphaeroides (strain ATCC 17023 / DSM 158 / JCM 6121 / CCUG 31486 / LMG 2827 / NBRC 12203 / NCIMB 8253 / ATH 2.4.1.) (Rhodobacter sphaeroides).
